a [protein] S-acetyl-L-cysteine (cpd45097) in ModelSEED biochemistry

formula C5H8NO2R2S, charge 1; SMILES *[NH2+][C@@H](CSC(C)=O)C(*)=O

MetaCyc Protein-S-Acetyl-Cysteines

Formed in:
- Acetyl-CoA + PROT-CYS <=> CoA + a [protein] S-acetyl-L-cysteine (rxn59810)
Consumed in:
- Acetyl-CoA + a [protein] S-acetyl-L-cysteine <=> PROT-CYS (rxn60574)